A KEGG ortholog group

Pathways:
Oxidative phosphorylation (map00190)
Metabolic pathways (map01100)
Thermogenesis (map04714)
Retrograde endocannabinoid signaling (map04723)
Non-alcoholic fatty liver disease (map04932)
Alzheimer disease (map05010)
Parkinson disease (map05012)
Amyotrophic lateral sclerosis (map05014)
Huntington disease (map05016)
Prion disease (map05020)
Pathways of neurodegeneration - multiple diseases (map05022)
Chemical carcinogenesis - reactive oxygen species (map05208)
Diabetic cardiomyopathy (map05415)

Modules:
NADH dehydrogenase (ubiquinone) 1 alpha subcomplex (M00146)

Diseases:
Mitochondrial complex I deficiency (H00473)

Name of this ortholog: NADH dehydrogenase (ubiquinone) 1 alpha subcomplex subunit 11
KEGG ortholog K03956
Symbol: NDUFA11

Genes in model organisms:
Homo sapiens (human): NDUFA11
Mus musculus (house mouse): Ndufa11b, Ndufa11
Drosophila melanogaster (fruit fly): ND-B14.7
Rattus norvegicus (rat): Ndufa11
Danio rerio (zebrafish): ndufa11

Cross-references:
TC: 3.D.1.6

References:
Carroll J et al. Definition of the nuclear encoded protein composition of bovine heart mitochondrial complex I. Identification of two new subunits. J Biol Chem 277:50311-7 (2002) doi:10.1074/jbc.M209166200
